Pathway figure: Exploring the Neuroprotective Potential of Astragalus membranaceus in Central Nervous System Diseases
Paper: Exploring the Neuroprotective Potential of Astragalus membranaceus in Central Nervous System Diseases. Jiajia Sang, et al. Biomolecules. 2025 Dec;15(12). PMC12730807, F5
Candidate Homo sapiens genes, from OCR of the figure and alias matching: GPX4, ETS1, MMP9, AQP4

Caption: A. membranaceus exerts anti-ferroptosis and anti-blood–brain barrier damage effects. (A) Inhibition of ferroptosis. A. membranaceus and its bioactive compounds, such as total flavonoids (TFA) and AS-IV, combat ferroptosis, an iron-dependent form of cell death. They upregulate the system Xc-transporter (comprising the SLC7A11 subunit), which enhances cystine uptake and its reduction to cysteine for the synthesis of the key antioxidant glutathione (GSH). Concurrently, they activate the Nrf2 signaling pathway, which promotes the expression of glutathione peroxidase 4 (GPX4). GPX4 utilizes GSH to reduce toxic lipid hydroperoxides (L-OOH) to non-toxic lipid alcohols (L-OH), thereby halting the lipid peroxidation chain reaction that drives ferroptosis. Additionally, modulation of iron metabolism (e.g., via Transferrin Receptor 1, TFR1) may contribute to reducing the intracellular pool of reactive Fe2+. (B) Protection of the Blood–Brain Barrier (BBB). A. membranaceus components preserve BBB integrity through several concerted actions. Astragalus polysaccharides (APS) inhibit the transcription factor ETS1, thereby blocking Endothelial-to-Mesenchymal Transition (EndoMT) and helping to stabilize tight junctions (TJ). Key active ingredients, such as AS-IV and Cycloastragenol (CAG), upregulate the expression of tight junction proteins, including Zonula Occludens-1 (ZO-1), occludin, and Claudin-5, which seal the paracellular space. Furthermore, they protect the BBB by inhibiting the expression and activity of matrix metalloproteinase-9 (MMP-9) and Aquaporin-4 (AQP4), which are involved in basement membrane degradation and edema formation, respectively [103]. They also favorably modulate transporters by upregulating P-glycoprotein (P-gp) for efflux and downregulating the Receptor for Advanced Glycation End-products (RAGE) for reduced influx. This figure is original and was created by the authors for this publication
